ModelSEED biochemistry: EC 1.-.-

47 reactions.

R04265 (rxn02974): NADPH + H+ + CDP-4-dehydro-3,6-dideoxy-D-glucose <=> NADP + CDPparatose. EC 1.-.-.-, 1.1.1.342; dG'0 -2.1 +/- 0.6 kcal/mol (eQuilibrator); KEGG R04265; MetaCyc RXN-9159; Rhea 34567, 34568, 34569, 34570; also called CDP-alpha-D-paratose:NADP+ 4-oxidoreductase
R05668 (rxn03938): ATP + NAD <=> NADH + H+ + 3'-Keto-3'-deoxy-ATP. EC 1.-.-.-; KEGG R05668; MetaCyc RXN-9444
R06704 (rxn04536): Tetracenomycin A2 => Tetracenomycin C. EC 1.-.-.-; KEGG R06704; not balanced as written (MI:H:2/O:3)
S-(hydroxymethyl)glutathione dehydrogenase (rxn04792): NAD + S-(Hydroxymethyl)glutathione <=> NADH + H+ + S-Formylglutathione. EC 1.-.-.-, 1.1.1.284; dG'0 2.8 +/- 0.7 kcal/mol (eQuilibrator); KEGG R06983; MetaCyc RXN-2962, RXN0-276; BiGG FALDH2, HMGDx; Rhea 19985, 19986, 19987, 19988; also called formaldehyde dehydrogenase
R07525 (rxn07356): O2 + Spirilloxanthin => H2O + 2-Ketospirilloxanthin. EC 1.-.-.-; KEGG R07525
R07526 (rxn07357): O2 + 2-Ketospirilloxanthin => H2O + 2,2'-Diketospirilloxanthin. EC 1.-.-.-; KEGG R07526
R07537 (rxn07368): O2 + Spheroidene => H2O + Spheroidenone. EC 1.-.-.-; KEGG R07537
R07538 (rxn07369): O2 + Hydroxyspheroidene => H2O + Hydroxyspheroidenone. EC 1.-.-.-; KEGG R07538
R08014 (rxn07804): 2 NADPH + 2 H+ + Trinitrotoluene => H2O + 2 NADP + 4-Hydroxylamino-2,6-dinitrotoluene. EC 1.-.-.-; KEGG R08014; MetaCyc RXN1G01-60
R08017 (rxn07807): 2 NADH + 2 H+ + Trinitrotoluene => H2O + 2 NAD + 4-Hydroxylamino-2,6-dinitrotoluene. EC 1.-.-.-; KEGG R08017
R08042 (rxn07832): 2 NADH + 2 H+ + Trinitrotoluene => H2O + 2 NAD + 2-Hydroxylamino-4,6-dinitrotoluene. EC 1.-.-.-; KEGG R08042
R08142 (rxn11528): Ecdysone => 26-Hydroxyecdysone. EC 1.-.-.-; KEGG R08142; not balanced as written (MI:O:1)
Bilirubin beta-diglucuronide glucuronosohydrolase (rxn11641): 2 H2O + 6 H+ + Bilirubin-bisglucuronoside + Donor <=> 2 Glucuronate + D-Urobilinogen + Oxidized donor. EC 1.-.-.-, 3.2.1.31; not balanced as written (CPDFORMERROR)
Bilirubin beta-diglucuronide glucuronosohydrolase (rxn14254): 2 H2O + Bilirubin-bisglucuronoside + 3 AH2 <=> 2 Glucuronate + D-Urobilinogen + 3 A. EC 1.-.-.-, 3.2.1.31; KEGG R04979; not balanced as written (MI:H:4/N:3/R:3|CI:-2)
Bilirubin beta-diglucuronide glucuronosohydrolase (rxn15504): 2 H2O + Bilirubin-bisglucuronoside + 3 AH2 <=> D-Urobilinogen + 2 beta-D-Glucuronic acid + 3 A. EC 1.-.-.-; KEGG R04979; not balanced as written (MI:H:4/N:3/R:3|CI:-2)
R09055 (rxn15925): 3-Hydroxyethylbacteriochlorophyllide a <=> 2 H+ + Bacteriochlorophyllide a. EC 1.-.-.-; KEGG R09055; not balanced as written (CI:2)
FCLREDUCT-RXN.c (rxn19696): NADPH + H+ + GDP-4-keto-6-L-deoxygalactose <=> NADP + GUANOSINE_DIPHOSPHATE_FUCOSE. EC 1.-.-.-; MetaCyc FCLREDUCT-RXN
R303-RXN.c (rxn20704): NADPH + Nitroaromatic-Ox-Compounds <=> NADP + Nitroaromatic-Red-Compounds. EC 1.-.-.-; MetaCyc R303-RXN; not balanced as written (CPDFORMERROR)
RXN-11412.c (rxn21793): NADPH + H+ + 2-phenylacetonitrile oxide => H2O + NADP + (Z)-Phenylacetaldehyde oxime. EC 1.-.-.-; MetaCyc RXN-11412
RXN-11412.v (rxn21794): NADPH + H+ + 2-phenylacetonitrile oxide => H2O + NADP + (Z)-Phenylacetaldehyde oxime. EC 1.-.-.-; MetaCyc RXN-11412; obsolete duplicate of rxn21793
RXN-12254.c (rxn22713): Salicylaldehyde + Donor-H2 <=> Saligenin + Acceptor. EC 1.-.-.-; MetaCyc RXN-12254; not balanced as written (CPDFORMERROR)
RXN-6883.c (rxn24208): Oxidized-Ferroproteins + Ubiquinols <=> 2 H+ + Reduced-Ferroproteins + Ubiquinones. EC 1.-.-.-; MetaCyc RXN-6883; not balanced as written (CI:2)
RXN-6883.m (rxn24209): Oxidized-Ferroproteins + Ubiquinols <=> 2 H+ + Reduced-Ferroproteins + Ubiquinones. EC 1.-.-.-; MetaCyc RXN-6883; not balanced as written (CI:2); obsolete duplicate of rxn24208
RXN-6884.c (rxn24210): O2 + 4 H+ + Reduced-Ferroproteins <=> 2 H2O + Oxidized-Ferroproteins. EC 1.-.-.-; MetaCyc RXN-6884; not balanced as written (CK|CI:-4)
RXN-6884.m (rxn24211): O2 + Reduced-Ferroproteins <=> H2O + Oxidized-Ferroproteins. EC 1.-.-.-; MetaCyc RXN-6884; not balanced as written (MI:H:2/O:-1)
RXN-8703.c (rxn25083): O2 + 2 H+ + (+)-piperitol => H2O + (+)-sesamolinol. EC 1.-.-.-; MetaCyc RXN-8703; not balanced as written (CI:-2)
RXN-8704.c (rxn25084): O2 + 2 H+ + (+)-sesamolinol => 2 H2O + (+)-sesamolin. EC 1.-.-.-; MetaCyc RXN-8704; not balanced as written (CI:-2)
RXN-8705.c (rxn25085): O2 + 2 H+ + (+)-sesamin => H2O + (+)-sesamolin. EC 1.-.-.-; MetaCyc RXN-8705; not balanced as written (CI:-2)
RXN-8738.c (rxn25116): O2 + 2 H+ + beta-Peltatin A methyl ether => H2O + 6-methoxypodophyllotoxin. EC 1.-.-.-; MetaCyc RXN-8738; not balanced as written (CI:-2)
RXN-9169.c (rxn25413): 2-keto-4-pentenoate <=> 2 H+ + 2-oxopenta-3,4-dienoate. EC 1.-.-.-; MetaCyc RXN-9169; not balanced as written (CI:2)
RXN-9620.c (rxn25707): 5-pentadecatrienyl resorcinol-3-methyl ether => dihydrosorgoleone. EC 1.-.-.-; MetaCyc RXN-9620; not balanced as written (MI:O:1)
RXN0-307.c (rxn26036): NADH + Ox-Hybrid-Cluster-Proteins <=> NAD + Red-Hybrid-Cluster-Proteins. EC 1.-.-.-, 1.6.-.-; MetaCyc RXN0-307; not balanced as written (CPDFORMERROR)
RXN0-5101.c (rxn26099): N-ethylsuccinimide => 2 H+ + N-Ethylmaleimide. EC 1.-.-.-; MetaCyc RXN0-5101; not balanced as written (CI:-2)
RXN0-6277.c (rxn26376): d-biotin d-sulfoxide + Red-Thioredoxin <=> H2O + BIOT + Ox-Thioredoxin. EC 1.-.-.-; MetaCyc RXN0-6277
3-oxo-C78-alpha-mycolate-reductase (rxn26565): 2 H+ + 3-oxo-C78-alpha-mycolate-pks13 <=> C78-alpha-mycolate-pks13. EC 1.-.-.-; MetaCyc RXN1G-1486; not balanced as written (CI:-2)
3-oxo-C85-cis-methoxy-mycolate reductase (rxn26566): 2 H+ + 3-oxo-C85-cis-methoxy-mycolate-pks13 <=> C85-cis-methoxy-mycolate-pks13. EC 1.-.-.-; MetaCyc RXN1G-1527; not balanced as written (CI:-2)
3-oxo-C86-trans-methoxy-mycolate-reductase (rxn26567): 2 H+ + 3-oxo-C86-trans-methoxy-mycolate-pks13 <=> C86-trans-methoxy-mycolate-pks13. EC 1.-.-.-; MetaCyc RXN1G-1528; not balanced as written (CI:-2)
3-oxo-C86-cis-keto-mycolate-reductase (rxn26568): 2 H+ + 3-oxo-C86-cis-keto-mycolate-pks13 <=> C86-cis-keto-mycolate-pks13. EC 1.-.-.-; MetaCyc RXN1G-1529; not balanced as written (CI:-2)
3-oxo-C87-trans-keto-mycolate reductase (rxn26569): 2 H+ + 3-oxo-C87-trans-keto-mycolate-pks13 <=> C87-trans-keto-mycolate-pks13. EC 1.-.-.-; MetaCyc RXN1G-1530; not balanced as written (CI:-2)
S-(hydroxymethyl)glutathione dehydrogenase (rxn33296): NAD + S-(Hydroxymethyl)glutathione <=> NADH + H+ + S-Formylglutathione. EC 1.-.-.-, 1.1.1.284; dG'0 2.8 +/- 0.7 kcal/mol (eQuilibrator); KEGG R06983; MetaCyc RXN-2962, RXN0-276; BiGG FALDH2, HMGDx; Rhea 19985, 19986, 19987, 19988; also called formaldehyde dehydrogenase; obsolete duplicate of rxn04792, rxn38970
RXN-6884 (rxn33787): O2 + 4 H+ + Reduced-Ferroproteins <=> 2 H2O + Oxidized-Ferroproteins. EC 1.-.-.-; MetaCyc RXN-6884; not balanced as written (CI:-4); obsolete duplicate of rxn24210
RXN-6883.c.plantexp.CPD-9957_Oxidized-Ferroproteins_Reduced-Ferroproteins_UBIQUINONE-9 (rxn37629): ubiquinol(9) + Oxidized-Ferroproteins <=> 2 H+ + Ubiquinone-9 + Reduced-Ferroproteins. EC 1.-.-.-; not balanced as written (CI:2)
RXN-6883.c.plantexp.Oxidized-Ferroproteins_Reduced-Ferroproteins_UBIQUINOL-8_UBIQUINONE-8 (rxn37630): Oxidized-Ferroproteins + ubiquinol(8) <=> 2 H+ + Ubiquinone-8 + Reduced-Ferroproteins. EC 1.-.-.-; not balanced as written (CI:2)
RXN-7740.c.riceexp.Oxidized-ferredoxins_Reduced-ferredoxins (rxn38841): 2 O2 + 7 H+ + Pheophorbide a + Reduced-ferredoxins <=> 2 H2O + Red chlorophyll catabolite + Oxidized-ferredoxins. EC 1.-.-.-; not balanced as written (CI:-5)
RXN-7741.c.riceexp.Oxidized-ferredoxins_Reduced-ferredoxins (rxn38842): H+ + Red chlorophyll catabolite + Reduced-ferredoxins <=> Primary fluorescent chlorophyll catabolite + Oxidized-ferredoxins. EC 1.-.-.-; not balanced as written (CI:-1)
RXN-2962.m.chlamyexp.NAD_NADH (rxn38970): NAD + S-(Hydroxymethyl)glutathione <=> NADH + H+ + S-Formylglutathione. EC 1.-.-.-, 1.1.1.284; dG'0 2.8 +/- 0.7 kcal/mol (eQuilibrator); KEGG R06983; MetaCyc RXN-2962, RXN0-276; BiGG FALDH2, HMGDx; Rhea 19985, 19986, 19987, 19988; also called S-(hydroxymethyl)glutathione dehydrogenase; formaldehyde dehydrogenase; obsolete duplicate of rxn04792, rxn33296
RXN-6883.c.brachyexp.CPD-9958_Oxidized-Ferroproteins_Reduced-Ferroproteins_UBIQUINONE-10 (rxn39009): ubiquinol(10) + Oxidized-Ferroproteins <=> 2 H+ + Ubidecarenone + Reduced-Ferroproteins. EC 1.-.-.-; not balanced as written (CI:2)